Regulator: TFEC (transcription factor EC)
Species: Homo sapiens
Database: CollecTRI2
Regulator class: DNA-binding transcription factor
Content: signed links from curated resources and from text mining of abstracts (ExTRI2); counts in brackets are statements of an increase or a decrease

Activated targets (6):
- MYH9 (myosin heavy chain 9): SIGNOR (2 up, 0 down); PMID 11467950
- NPPB (natriuretic peptide B): ExTRI2 (2 up, 0 down); PMID 34594408
- MYH7 (myosin heavy chain 7): ExTRI2 (2 up, 0 down); PMID 34594408
- NPPA (natriuretic peptide A): ExTRI2 (2 up, 0 down); PMID 34594408
- MTOR (mechanistic target of rapamycin kinase): ExTRI2; PMID 34594408
- BIK (BCL2 interacting killer): ExTRI2; PMID 35138696

Repressed targets (2):
- CSF3R (colony stimulating factor 3 receptor): ExTRI2 (1 up, 1 down); PMID 15908341
- HMOX1 (heme oxygenase 1): ExTRI2, NTNU Curated (1 up, 2 down); PMID 9256061

Targets with no sign in the literature, given a positive sign by the database's default rules (1):
- TYR (tyrosinase): ExTRI2; PMID 9256061
